One subsystem of Sco-GEM, a genome-scale metabolic model of Streptomyces coelicolor A3(2): 4 reactions and 1 gene.
The model file names no subsystems; reactions are grouped by the subsystem or pathway that their identifiers have in BiGG, VMH, KEGG or MetaCyc, so a group may be only a fragment of its pathway.

1. 3'-nucleotidase (UMP), EC 3.1.3.6
   3'-UMP + H2O → Phosphate + Uridine  (extracellular)
   Genes: SC7H2.29

2. 3'-nucleotidase (CMP), EC 3.1.3.6
   3'-cmp + H2O → Cytidine + Phosphate  (extracellular)
   Genes: SC7H2.29

3. 3'-nucleotidase (AMP), EC 3.1.3.6
   3'-AMP + H2O → Adenosine + Phosphate  (extracellular)
   Genes: SC7H2.29

4. 3'-nucleotidase (GMP), EC 3.1.3.6
   3'-GMP + H2O → Guanosine + Phosphate  (extracellular)
   Genes: SC7H2.29

Subsystem: Nucleotides and nucleic acids